LAMA5: innate immunity interactions
Curated in InnateDB. Organism: Homo sapiens.

Cleavage reaction involving GZMB and LAMA5 (protein cleavage; GZMB as enzyme, LAMA5 as enzyme target). protease assay, PMID 15843372